NAD(+) biosynthesis in Aspergillus clavatus (strain ATCC 1007 / CBS 513.65 / DSM 816 / NCTC 3887 / NRRL 1 / QM 1276 / 107)

Class: Cofactor biosynthesis

Sub-pathway: quinolinate from L-kynurenine
Step 1 of 3: Kynurenine 3-monooxygenase, gene bna4, UniProt A1CT23, EC 1.14.13.9
  L-kynurenine + NADPH + O2 + H(+) = 3-hydroxy-L-kynurenine + NADP(+) + H2O [RHEA:20545]
  Cofactors: FAD
  Location: Mitochondrion outer membrane
  Evidence for the pathway: by sequence model
Step 2 of 3: Kynureninase 1, gene bna5-1, UniProt A1C688, EC 3.7.1.3
  L-kynurenine + H2O = anthranilate + L-alanine + H(+) [RHEA:16813]
  3-hydroxy-L-kynurenine + H2O = 3-hydroxyanthranilate + L-alanine + H(+) [RHEA:25143]
  Cofactors: pyridoxal 5'-phosphate
  Location: Cytoplasm
  Evidence for the pathway: by sequence model
Step 2 of 3: Kynureninase 2, gene bna5-2, UniProt A1CHT0, EC 3.7.1.3
  L-kynurenine + H2O = anthranilate + L-alanine + H(+) [RHEA:16813]
  3-hydroxy-L-kynurenine + H2O = 3-hydroxyanthranilate + L-alanine + H(+) [RHEA:25143]
  Cofactors: pyridoxal 5'-phosphate
  Location: Cytoplasm
  Function: Catalyzes the cleavage of L-kynurenine (L-Kyn) and L-3-hydroxykynurenine (L-3OHKyn) into anthranilic acid (AA) and 3-hydroxyanthranilic acid (3-OHAA), respectively.
  Evidence for the pathway: by sequence model
Step 3 of 3: 3-hydroxyanthranilate 3,4-dioxygenase 1, gene bna1-1, UniProt A1C408, EC 1.13.11.6
  3-hydroxyanthranilate + O2 = (2Z,4Z)-2-amino-3-carboxymuconate 6-semialdehyde [RHEA:17953]
  Cofactors: Fe(2+)
  Location: Cytoplasm
  Function: Catalyzes the oxidative ring opening of 3-hydroxyanthranilate to 2-amino-3-carboxymuconate semialdehyde, which spontaneously cyclizes to quinolinate.
  Evidence for the pathway: by sequence model
Step 3 of 3: 3-hydroxyanthranilate 3,4-dioxygenase 2, gene bna1-2, UniProt A1C874, EC 1.13.11.6
  3-hydroxyanthranilate + O2 = (2Z,4Z)-2-amino-3-carboxymuconate 6-semialdehyde [RHEA:17953]
  Cofactors: Fe(2+)
  Location: Cytoplasm
  Evidence for the pathway: by sequence model
